V1ra8 (MGI:MGI:2148513)
Organism: Mus musculus
Type: Gene Ontology causal activity model

Annotated activities:
- V1ra8 acts causally upstream of or within sensory perception of chemical stimulus [author statement supported by traceable reference: PMID 11116090]
- V1ra8 has signaling receptor activity [sequence similarity: PMID 11116090]